LPS (TLR4)-mediated inflammation and its interplay with RhoA activation and the downstream ROCK signaling pathways
The RhoA-ROCK1/ROCK2 Pathway Exacerbates Inflammatory Signaling in Immortalized and Primary Microglia. Elliot J. Glotfelty, et al. Cells. 2023 May;12(10). PMC10216802, F2

LPS (TLR4)-mediated inflammation and its interplay with RhoA activation and the downstream ROCK signaling pathways. LPS triggers the liberation of NF-κB from IκB, allowing for the NF-κB nuclear translocation and initiation of pro-inflammatory gene transcription. LPS also triggers the dephosphorylation of cofilin, which is the terminus of the RhoA/ROCK signaling pathway. Some of the effects of RhoA/ROCK signaling on inflammation remain elusive

Automatic matches of the figure's words to Homo sapiens gene names (unchecked): TLR4, TNF, RHOA, ROCK1, ROCK2
